Pathway figure: ALK1 Signaling Inhibits Angiogenesis by Cooperating with the Notch Pathway
Paper: ALK1 Signaling Inhibits Angiogenesis by Cooperating with the Notch Pathway. Bruno Larrivée, et al. Dev Cell. ;22(3):489-500. PMC4047762, F6
Possible Homo sapiens genes, matched automatically to the figure's text: DLL4, SMAD4, SMAD5, SMAD1, ID1, HEY1, HEY2, RBPJ, JAG1

Caption: The data suggest that ALK1 signaling, triggered upon BMP9 binding, activates SMAD1,5,8 signaling, which induces expression of HES1, HEY1, and HEY2 together with Notch signaling. ALK1 also induces expression of UNC5B and VEGFR1, therefore reducing VEGF response and tip cell specification. This modulation of gene expression by Alk1 contributes to the stability and quiescence of the endothelium.
